MNXR204753: reaction in the MetaNetX namespace

Reaction: NADH (MNXM10) + acetyl-CoA (MNXM1104266) + FADH2 (MNXM1105762) + cis,cis-tetradeca-5,8-dienoyl-CoA (MNXM1364054) = FAD (MNXM1364149) + cis,cis-palmito-7,10-dienoyl-CoA (MNXM1560304) + H(+) (MNXM1) + CoA (MNXM727276) + NAD(+) (MNXM8) + H2O (WATER)
Mass and charge balanced.

The same reaction in each source database:
- VMH FAOXC162C142m: Water + Nicotinamide adenine dinucleotide + Coenzyme A + Flavin adenine dinucleotide oxidized + 7,10-hexadecadienoylcoa => h + Nicotinamide adenine dinucleotide - reduced + Acetyl-CoA + Flavin adenine dinucleotide reduced + 5,8-tetradecadienoylcoa
